Thioacetamide (part 7 of 9)
Rattus norvegicus, Comparative Toxicogenomics Database, MeSH D013853

- [Thioacetamide co-treated with Lipopolysaccharides] results in decreased expression of TGFBR2 mRNA (PMID 17621560)
- [Thioacetamide co-treated with Lipopolysaccharides] results in decreased expression of TGFBR2 protein (PMID 17621560)
- [Diethylnitrosamine co-treated with Thioacetamide] results in decreased expression of THRSP mRNA (PMID 28943392)
- Cysteine inhibits the reaction [Thioacetamide results in increased expression of TIMP1 mRNA] (PMID 15158331)
- [Diethylnitrosamine co-treated with Thioacetamide] results in increased expression of TIMP1 mRNA (PMID 28943392)
- halofuginone inhibits the reaction [Thioacetamide results in increased expression of TIMP1 mRNA] (PMID 16489207)
- Methionine inhibits the reaction [Thioacetamide results in increased expression of TIMP1 mRNA] (PMID 15158331)
- Nucleotides inhibits the reaction [Thioacetamide results in increased expression of TIMP1 protein] (PMID 11925456)
- Thalidomide inhibits the reaction [Thioacetamide results in increased expression of TIMP1 mRNA] (PMID 15464241)
- 1,3-dimethylthiourea inhibits the reaction [Thioacetamide results in increased expression of TIMP2 protein] (PMID 11682029)
- Cysteine inhibits the reaction [Thioacetamide results in increased expression of TIMP2 mRNA] (PMID 15158331)
- [Diethylnitrosamine co-treated with Thioacetamide] results in increased expression of TIMP2 mRNA (PMID 28943392)
- Dimethyl Sulfoxide inhibits the reaction [Thioacetamide results in increased expression of TIMP2 protein] (PMID 11682029)
- halofuginone inhibits the reaction [Thioacetamide results in increased expression of TIMP2 protein] (PMID 11172339, 12175628, 14739098)
- Iron, Dietary affects the reaction [Thioacetamide affects the expression of TIMP2 mRNA] (PMID 18032466)
- Methionine inhibits the reaction [Thioacetamide results in increased expression of TIMP2 mRNA] (PMID 15158331)
- pyrrolidine dithiocarbamic acid inhibits the reaction [Thioacetamide results in increased expression of TIMP2 protein] (PMID 15078482)
- Thalidomide inhibits the reaction [Thioacetamide results in increased expression of TIMP2 mRNA] (PMID 15464241)
- Lactulose inhibits the reaction [[Thioacetamide co-treated with Galactosamine co-treated with Lipopolysaccharides] results in decreased expression of TJP1 mRNA] (PMID 36414212)
- Lactulose inhibits the reaction [[Thioacetamide co-treated with Galactosamine co-treated with Lipopolysaccharides] results in decreased expression of TJP1 protein] (PMID 36414212)
- qingdu inhibits the reaction [[Thioacetamide co-treated with Galactosamine co-treated with Lipopolysaccharides] results in decreased expression of TJP1 mRNA] (PMID 36414212)
- qingdu inhibits the reaction [[Thioacetamide co-treated with Galactosamine co-treated with Lipopolysaccharides] results in decreased expression of TJP1 protein] (PMID 36414212)
- [Thioacetamide co-treated with Galactosamine co-treated with Lipopolysaccharides] results in decreased expression of TJP1 mRNA (PMID 36414212)
- [Thioacetamide co-treated with Galactosamine co-treated with Lipopolysaccharides] results in decreased expression of TJP1 protein (PMID 36414212)
- [Diethylnitrosamine co-treated with Thioacetamide] results in decreased expression of TKFC mRNA (PMID 28943392)
- AM 1241 inhibits the reaction [Thioacetamide results in increased expression of TLR4 mRNA] (PMID 33503444)
- chrysin inhibits the reaction [Thioacetamide results in increased expression of TLR4 mRNA] (PMID 30500344)
- desloratadine inhibits the reaction [Thioacetamide results in increased expression of TLR4 protein] (PMID 39672344)
- Febuxostat inhibits the reaction [Thioacetamide results in increased expression of TLR4 protein] (PMID 39489394)
- Silymarin inhibits the reaction [Thioacetamide results in increased expression of TLR4 mRNA] (PMID 33503444)
- [Diethylnitrosamine co-treated with Thioacetamide] results in decreased expression of TM7SF2 mRNA (PMID 28943392)
- [Diethylnitrosamine co-treated with Thioacetamide] results in decreased expression of TMEM53 mRNA (PMID 28943392)
- [Diethylnitrosamine co-treated with Thioacetamide] results in decreased expression of TMEM70 protein (PMID 27914986, 28903497)
- [Diethylnitrosamine co-treated with Thioacetamide] results in decreased expression of TMEM86B mRNA (PMID 28943392)
- [Diethylnitrosamine co-treated with Thioacetamide] results in decreased expression of TMPRSS6 mRNA (PMID 28943392)
- [Diethylnitrosamine co-treated with Thioacetamide] results in increased expression of TMSB10 mRNA (PMID 28943392)
- AM 1241 inhibits the reaction [Thioacetamide results in increased expression of TNF protein] (PMID 33503444)
- chrysin inhibits the reaction [Thioacetamide results in increased expression of TNF protein] (PMID 30500344)
- Curcumin inhibits the reaction [Thioacetamide results in increased expression of TNF protein] (PMID 32718261)
- [Diethylnitrosamine co-treated with Thioacetamide co-treated with Thioctic Acid] affects the expression of TNF mRNA (PMID 23830814)
- Eugenol inhibits the reaction [Thioacetamide results in increased activity of TNF protein] (PMID 20036707)
- Febuxostat inhibits the reaction [Thioacetamide results in increased expression of TNF mRNA] (PMID 39489394)
- Febuxostat inhibits the reaction [Thioacetamide results in increased expression of TNF protein] (PMID 39489394)
- gadolinium chloride inhibits the reaction [Thioacetamide results in increased expression of TNF protein] (PMID 12963478)
- indole-3-carbinol inhibits the reaction [Thioacetamide results in increased expression of TNF protein] (PMID 37150287)
- Iron, Dietary affects the reaction [Thioacetamide affects the expression of TNF mRNA] (PMID 18032466)
- Lactulose inhibits the reaction [Thioacetamide results in increased expression of TNF protein] (PMID 35961375)
- Mesalamine inhibits the reaction [Thioacetamide results in increased expression of TNF protein] (PMID 29738702)
- Methimazole inhibits the reaction [Thioacetamide results in increased expression of TNF protein] (PMID 22564261)
- montelukast inhibits the reaction [Thioacetamide results in increased expression of TNF protein] (PMID 39716576)
- pomegranate fruit rind inhibits the reaction [Thioacetamide results in increased expression of TNF protein] (PMID 32718261)
- pomegranate fruit rind promotes the reaction [Curcumin inhibits the reaction [Thioacetamide results in increased expression of TNF protein]] (PMID 32718261)
- rebaudioside A inhibits the reaction [Thioacetamide results in increased expression of TNF protein] (PMID 30883860)
- S-Adenosylmethionine inhibits the reaction [Thioacetamide results in increased expression of TNF protein] (PMID 19822164)
- salvianolic acid A inhibits the reaction [Thioacetamide results in increased expression of TNF protein] (PMID 19822164)
- salvianolic acid B inhibits the reaction [Thioacetamide results in increased expression of TNF protein] (PMID 19822164)
- SB-332235 inhibits the reaction [Thioacetamide results in increased expression of TNF protein] (PMID 35961375)
- Silymarin inhibits the reaction [Thioacetamide results in increased expression of TNF protein] (PMID 33503444, 38504479)
- Thalidomide inhibits the reaction [Thioacetamide results in increased expression of TNF mRNA] (PMID 15464241)
- thymoquinone inhibits the reaction [Thioacetamide results in increased expression of TNF protein] (PMID 38504479)
- Trimetazidine inhibits the reaction [Thioacetamide results in increased expression of TNF protein] (PMID 39716576)
- VEGFA protein promotes the reaction [Thioacetamide results in increased expression of TNF mRNA] (PMID 34792689)
- vinpocetine inhibits the reaction [Thioacetamide results in increased expression of TNF protein] (PMID 32840391)
- [Diethylnitrosamine co-treated with Thioacetamide] results in increased expression of TNFRSF10B mRNA (PMID 23830814)
- Thioctic Acid inhibits the reaction [[Diethylnitrosamine co-treated with Thioacetamide] results in increased expression of TNFRSF10B mRNA] (PMID 23830814)
- [Diethylnitrosamine co-treated with Thioacetamide] results in increased expression of TNFRSF12A mRNA (PMID 28943392)
- chloroquine diphosphate inhibits the reaction [Thioacetamide results in decreased expression of TNFSF10 mRNA] (PMID 29133031)
- chloroquine diphosphate promotes the reaction [Doxorubicin inhibits the reaction [Thioacetamide results in decreased expression of TNFSF10 mRNA]] (PMID 29133031)
- [Diethylnitrosamine co-treated with Thioacetamide co-treated with Thioctic Acid] results in decreased expression of TNFSF10 mRNA (PMID 23830814)
- Doxorubicin inhibits the reaction [Thioacetamide results in decreased expression of TNFSF10 mRNA] (PMID 29133031)
- Doxorubicin promotes the reaction [chloroquine diphosphate inhibits the reaction [Thioacetamide results in decreased expression of TNFSF10 mRNA]] (PMID 29133031)
- Thioacetamide results in increased expression of and results in increased phosphorylation of and results in increased activity of TP53 protein (PMID 16937528)
- [Diethylnitrosamine co-treated with Thioacetamide] results in increased expression of TPM3 mRNA (PMID 28943392)
- desloratadine inhibits the reaction [Thioacetamide results in increased expression of TRAF6 protein] (PMID 39672344)
- [Diethylnitrosamine co-treated with Thioacetamide] results in increased expression of TREM2 mRNA (PMID 28943392)
- [Diethylnitrosamine co-treated with Thioacetamide] results in increased expression of TSPO mRNA (PMID 28943392)
- [Diethylnitrosamine co-treated with Thioacetamide] results in decreased expression of TTC36 mRNA (PMID 28943392)
- [Diethylnitrosamine co-treated with Thioacetamide] results in increased expression of TUBB2C mRNA (PMID 28943392)
- [Diethylnitrosamine co-treated with Thioacetamide] results in increased expression of TUBB5 mRNA (PMID 28943392)
- [Diethylnitrosamine co-treated with Thioacetamide] results in increased expression of TUBB6 mRNA (PMID 28943392)
- [Diethylnitrosamine co-treated with Thioacetamide] results in increased expression of TUSC3 mRNA (PMID 28943392)
- carvacrol inhibits the reaction [Thioacetamide results in increased expression of TXN protein] (PMID 34155936)
- Ursodeoxycholic Acid inhibits the reaction [Thioacetamide results in increased expression of TXN protein] (PMID 34155936)
- [Diethylnitrosamine co-treated with Thioacetamide co-treated with Thioctic Acid] results in increased expression of TXN1 mRNA (PMID 23830814)
- [Diethylnitrosamine co-treated with Thioacetamide] results in increased expression of TXN1 mRNA (PMID 23830814)
- [Diethylnitrosamine co-treated with Thioacetamide] results in increased expression of TXNRD1 mRNA (PMID 28943392)
- [Diethylnitrosamine co-treated with Thioacetamide] results in decreased expression of TYMP mRNA (PMID 28943392)
- [Diethylnitrosamine co-treated with Thioacetamide] results in increased expression of TYROBP mRNA (PMID 28943392)
- [Diethylnitrosamine co-treated with Thioacetamide] results in decreased expression of UBE2E2 protein (PMID 27914986)
- [Diethylnitrosamine co-treated with Thioacetamide] results in increased expression of UGDH mRNA (PMID 28943392)
- [Diethylnitrosamine co-treated with Thioacetamide] results in increased expression of UGT2B7 mRNA (PMID 28943392)
- [Diethylnitrosamine co-treated with Thioacetamide] results in decreased expression of UOX mRNA (PMID 28943392)
- [Diethylnitrosamine co-treated with Thioacetamide] results in decreased expression of UPB1 mRNA (PMID 28943392)
- [Diethylnitrosamine co-treated with Thioacetamide] results in decreased expression of UST5R mRNA (PMID 28943392)
- FPS-ZM1 inhibits the reaction [Thioacetamide results in increased expression of and results in increased secretion of VEGFA protein] (PMID 34792689)
- montelukast inhibits the reaction [Thioacetamide results in increased expression of VEGFB protein] (PMID 39716576)
- Trimetazidine inhibits the reaction [Thioacetamide results in increased expression of VEGFB protein] (PMID 39716576)
- AM 1241 inhibits the reaction [Thioacetamide results in increased expression of VIM protein] (PMID 33503444)
- [Clodronic Acid co-treated with Thioacetamide] results in increased expression of VIM protein (PMID 26957569)
- [Diethylnitrosamine co-treated with Thioacetamide] results in increased expression of VIM mRNA (PMID 28943392)
- Silymarin inhibits the reaction [Thioacetamide results in increased expression of VIM protein] (PMID 33503444)
- Niclosamide inhibits the reaction [Thioacetamide results in increased expression of WNT3A mRNA] (PMID 32961231)
- Poloxamer promotes the reaction [Niclosamide inhibits the reaction [Thioacetamide results in increased expression of WNT3A mRNA]] (PMID 32961231)
- 12-tungstophosphoric acid inhibits the reaction [Thioacetamide results in increased activity of XDH protein] (PMID 17727797)
- Thioacetamide results in increased expression of and results in increased activity of XDH protein (PMID 17727797)
- [Diethylnitrosamine co-treated with Thioacetamide] results in increased expression of ZDHHC2 mRNA (PMID 28943392)

Effects on cell and tissue processes:
- Silymarin inhibits the reaction [Thioacetamide results in increased 5'-nucleotidase activity], in Serum (PMID 38504479)
- Thioacetamide results in increased 5'-nucleotidase activity, in Serum (PMID 38504479)
- thymoquinone inhibits the reaction [Thioacetamide results in increased 5'-nucleotidase activity], in Serum (PMID 38504479)
- Lactulose inhibits the reaction [Thioacetamide results in decreased activation of protein kinase B activity], in Brain (PMID 35961375)
- SB-332235 inhibits the reaction [Thioacetamide results in decreased activation of protein kinase B activity], in Brain (PMID 35961375)
- Thioacetamide results in decreased activation of protein kinase B activity, in Brain (PMID 35961375)
- carvacrol inhibits the reaction [Thioacetamide results in increased alkaline phosphatase activity], in Serum (PMID 34155936)
- Coffee inhibits the reaction [Thioacetamide results in increased alkaline phosphatase activity], in Serum (PMID 22899499)
- Curcumin inhibits the reaction [Thioacetamide results in increased alkaline phosphatase activity], in Serum (PMID 32718261)
- Febuxostat inhibits the reaction [Thioacetamide results in increased alkaline phosphatase activity], in Serum (PMID 39489394)
- pomegranate fruit rind inhibits the reaction [Thioacetamide results in increased alkaline phosphatase activity], in Serum (PMID 32718261)
- pomegranate fruit rind promotes the reaction [Curcumin inhibits the reaction [Thioacetamide results in increased alkaline phosphatase activity]], in Serum (PMID 32718261)
- Silymarin inhibits the reaction [Thioacetamide results in increased alkaline phosphatase activity], in Serum (PMID 38504479)
- Thioacetamide results in increased alkaline phosphatase activity, in Serum (PMID 22899499, 32718261, 32840391)
- thymoquinone inhibits the reaction [Thioacetamide results in increased alkaline phosphatase activity], in Serum (PMID 38504479)
- Ursodeoxycholic Acid inhibits the reaction [Thioacetamide results in increased alkaline phosphatase activity], in Serum (PMID 34155936)
- alloin inhibits the reaction [Thioacetamide affects ammonium homeostasis], in Serum (PMID 30380640)
- chrysin inhibits the reaction [Thioacetamide results in decreased ammonium homeostasis], in Serum (PMID 30500344)
- chrysin inhibits the reaction [[Thioacetamide results in decreased ammonium homeostasis] which results in increased abundance of Ammonia], in Serum (PMID 30500344)
- indole-3-carbinol inhibits the reaction [Thioacetamide results in decreased ammonium homeostasis], in Liver, Brain, Blood (PMID 37150287)
- Lactulose inhibits the reaction [Thioacetamide results in decreased ammonium homeostasis], in Serum (PMID 35961375)
- Lactulose inhibits the reaction [[Thioacetamide results in decreased ammonium homeostasis] which results in increased abundance of Ammonium Compounds], in Serum (PMID 35961375)
- SB-332235 inhibits the reaction [Thioacetamide results in decreased ammonium homeostasis], in Serum (PMID 35961375)
- SB-332235 inhibits the reaction [[Thioacetamide results in decreased ammonium homeostasis] which results in increased abundance of Ammonium Compounds], in Serum (PMID 35961375)
- Thioacetamide affects ammonium homeostasis, in Serum (PMID 30380640, 33522075)
- [Thioacetamide affects ammonium homeostasis] which results in increased abundance of Ammonia, in Serum (PMID 33522075)
- Thioacetamide results in decreased ammonium homeostasis, in Serum (PMID 30500344, 35961375)
- Thioacetamide results in decreased ammonium homeostasis, in Liver, Brain, Blood (PMID 37150287)
- [Thioacetamide results in decreased ammonium homeostasis] which results in increased abundance of Ammonia, in Serum (PMID 30500344)
- [Thioacetamide results in decreased ammonium homeostasis] which results in increased abundance of Ammonium Compounds, in Serum (PMID 35961375)
- honokiol inhibits the reaction [[Thioacetamide affects AMP metabolic process] which results in decreased abundance of Adenosine Monophosphate], in Hippocampus, Mitochondria (PMID 33522075)
- Thioacetamide affects AMP metabolic process, in Hippocampus, Mitochondria (PMID 33522075)
- [Thioacetamide affects AMP metabolic process] which results in decreased abundance of Adenosine Monophosphate, in Hippocampus, Mitochondria (PMID 33522075)
- Thioacetamide results in increased apoptotic chromosome condensation, in Liver (PMID 35961375)
- Thioacetamide results in increased apoptotic chromosome condensation, in Hepatocytes (PMID 39489394)
- AM 1241 inhibits the reaction [Thioacetamide results in increased apoptotic process], in Hepatocytes (PMID 33503444)
- Mesalamine inhibits the reaction [Thioacetamide results in increased apoptotic process], in Liver (PMID 29738702)
- Silymarin inhibits the reaction [Thioacetamide results in increased apoptotic process], in Hepatocytes (PMID 33503444)
- Thioacetamide results in increased apoptotic process, in Liver (PMID 24812151, 26011634, 26558467)
- Thioacetamide results in increased apoptotic process, in Hepatocytes (PMID 33503444)
- Thioacetamide results in increased apoptotic process, in Portal Vein, Endothelial Cells (PMID 33677747)
- Valproic Acid promotes the reaction [Thioacetamide results in increased apoptotic process], in Liver (PMID 24812151)
- honokiol inhibits the reaction [[Thioacetamide affects ATP metabolic process] which results in increased abundance of Adenosine Triphosphate], in Hippocampus, Mitochondria (PMID 33522075)
- Thioacetamide affects ATP metabolic process, in Hippocampus, Mitochondria (PMID 33522075)
- [Thioacetamide affects ATP metabolic process] which results in increased abundance of Adenosine Triphosphate, in Hippocampus, Mitochondria (PMID 33522075)
- carvacrol inhibits the reaction [[Thioacetamide results in increased bilirubin transport] which results in increased abundance of Bilirubin], in Serum (PMID 34155936)
- Thioacetamide results in increased bilirubin transport, in Serum (PMID 34155936)
- [Thioacetamide results in increased bilirubin transport] which results in increased abundance of Bilirubin, in Serum (PMID 34155936)
- Ursodeoxycholic Acid inhibits the reaction [[Thioacetamide results in increased bilirubin transport] which results in increased abundance of Bilirubin], in Serum (PMID 34155936)
- [[Diethylnitrosamine co-treated with Thioacetamide] results in decreased oxidative phosphorylation] which results in increased canonical glycolysis, in Liver, Mitochondria, Liver (PMID 28903497)
- Thioacetamide affects carnitine metabolic process, in Liver (PMID 26222700)
- [Thioacetamide affects carnitine metabolic process] which results in decreased abundance of acylcarnitine, in Liver (PMID 26222700)
- [Thioacetamide affects carnitine metabolic process] which results in increased abundance of acylcarnitine, in Serum (PMID 26222700)
- Thioacetamide affects cell cycle, in Liver (PMID 23411599)
- Thioacetamide results in increased cell growth, in Liver (PMID 26558467)
- Thioacetamide results in increased cell growth, in Kidney Tubules, Proximal (PMID 37008694)
- carvacrol inhibits the reaction [Thioacetamide results in increased cell population proliferation], in Bile Ducts, Epithelial Cells (PMID 34155936)
- Lactulose inhibits the reaction [[Thioacetamide co-treated with Galactosamine co-treated with Lipopolysaccharides] results in increased cell population proliferation], in Liver (PMID 36414212)
- qingdu inhibits the reaction [[Thioacetamide co-treated with Galactosamine co-treated with Lipopolysaccharides] results in increased cell population proliferation], in Liver (PMID 36414212)
- [Thioacetamide co-treated with Galactosamine co-treated with Lipopolysaccharides] results in increased cell population proliferation, in Liver (PMID 36414212)
- Thioacetamide results in increased cell population proliferation, in Bile Ducts (PMID 26558467)
- Thioacetamide results in increased cell population proliferation, in Kidney Tubules, Proximal (PMID 37008694)
- Thioacetamide results in increased cell population proliferation, in Bile Ducts, Epithelial Cells (PMID 34155936)
- Ursodeoxycholic Acid inhibits the reaction [Thioacetamide results in increased cell population proliferation], in Bile Ducts, Epithelial Cells (PMID 34155936)
- rebaudioside A inhibits the reaction [Thioacetamide affects cellular response to oxidative stress], in Liver (PMID 30883860)
- Thioacetamide affects cellular response to oxidative stress, in Liver (PMID 30883860)
- mecobalamin inhibits the reaction [Thioacetamide results in decreased central nervous system myelination], in CA1 Region, Hippocampal (PMID 38511258)
- mecobalamin inhibits the reaction [Thioacetamide results in decreased central nervous system myelination], in CA3 Region, Hippocampal (PMID 38511258)
- mecobalamin inhibits the reaction [[Thioacetamide results in decreased central nervous system myelination] which affects myelin sheath], in CA3 Region, Hippocampal, Neurons (PMID 38511258)
- mecobalamin inhibits the reaction [[Thioacetamide results in decreased central nervous system myelination] which affects myelin sheath], in CA1 Region, Hippocampal, Neurons (PMID 38511258)
- mecobalamin inhibits the reaction [[Thioacetamide results in decreased central nervous system myelination] which results in decreased expression of MBP protein], in CA1 Region, Hippocampal (PMID 38511258)
- mecobalamin inhibits the reaction [[Thioacetamide results in decreased central nervous system myelination] which results in decreased expression of MBP protein], in CA3 Region, Hippocampal (PMID 38511258)
- Thioacetamide results in decreased central nervous system myelination, in CA3 Region, Hippocampal (PMID 38511258)
- Thioacetamide results in decreased central nervous system myelination, in CA1 Region, Hippocampal (PMID 38511258)
- [Thioacetamide results in decreased central nervous system myelination] which affects myelin sheath, in CA3 Region, Hippocampal, Neurons (PMID 38511258)
- [Thioacetamide results in decreased central nervous system myelination] which affects myelin sheath, in CA1 Region, Hippocampal, Neurons (PMID 38511258)
- [Thioacetamide results in decreased central nervous system myelination] which results in decreased expression of MBP protein, in CA1 Region, Hippocampal (PMID 38511258)
- [Thioacetamide results in decreased central nervous system myelination] which results in decreased expression of MBP protein, in CA3 Region, Hippocampal (PMID 38511258)
- Thioacetamide results in decreased cholesterol biosynthetic process, in Serum (PMID 28181416)
- Thioacetamide results in increased cholesterol biosynthetic process, in Liver (PMID 28181416)
- Thioacetamide affects cholesterol metabolic process, in Portal Vein, Endothelium (PMID 33677747)
- [Thioacetamide affects cholesterol metabolic process] which results in increased abundance of Cholesterol, in Portal Vein, Endothelium (PMID 33677747)
- Thioacetamide affects cognition (PMID 33522075)
- Coffee inhibits the reaction [Thioacetamide results in increased collagen biosynthetic process], in Liver (PMID 22899499)
- Thioacetamide results in increased collagen biosynthetic process, in Liver (PMID 22899499)
- Berberine inhibits the reaction [Thioacetamide results in increased collagen fibril organization], in Liver (PMID 30138605)
- carvacrol inhibits the reaction [Thioacetamide results in increased collagen fibril organization], in Liver (PMID 34155936)
- Curcumin inhibits the reaction [Thioacetamide results in increased collagen fibril organization], in Liver (PMID 32718261)
- Lactulose inhibits the reaction [[Thioacetamide co-treated with Galactosamine co-treated with Lipopolysaccharides] results in increased collagen fibril organization], in Liver (PMID 36414212)
- pomegranate fruit rind inhibits the reaction [Thioacetamide results in increased collagen fibril organization], in Liver (PMID 32718261)
- pomegranate fruit rind promotes the reaction [Curcumin inhibits the reaction [Thioacetamide results in increased collagen fibril organization]], in Liver (PMID 32718261)
- qingdu inhibits the reaction [[Thioacetamide co-treated with Galactosamine co-treated with Lipopolysaccharides] results in increased collagen fibril organization], in Liver (PMID 36414212)
- [Thioacetamide co-treated with Galactosamine co-treated with Lipopolysaccharides] results in increased collagen fibril organization, in Liver (PMID 36414212)
- Thioacetamide results in increased collagen fibril organization, in Liver (PMID 24812151, 30138605, 32718261)
- [Thioacetamide results in increased collagen fibril organization] which results in increased abundance of Hydroxyproline, in Liver (PMID 32840391)
- Ursodeoxycholic Acid inhibits the reaction [Thioacetamide results in increased collagen fibril organization], in Liver (PMID 34155936)
- Valproic Acid inhibits the reaction [Thioacetamide results in increased collagen fibril organization], in Liver (PMID 24812151)
- vinpocetine inhibits the reaction [[Thioacetamide results in increased collagen fibril organization] which results in increased abundance of Hydroxyproline], in Liver (PMID 32840391)
- honokiol inhibits the reaction [Thioacetamide results in decreased cytochrome-c oxidase activity], in Hippocampus, Mitochondria (PMID 33522075)
- Thioacetamide results in decreased cytochrome-c oxidase activity, in Hippocampus, Mitochondria (PMID 33522075)
- Celecoxib inhibits the reaction [S100B protein promotes the reaction [[Thioacetamide results in increased positive regulation of protein localization to nucleus] which results in decreased cytoplasmic sequestering of NF-kappaB]], in Astrocytes (PMID 34792689)
- S100B protein promotes the reaction [[Thioacetamide results in increased positive regulation of protein localization to nucleus] which results in decreased cytoplasmic sequestering of NF-kappaB], in Astrocytes (PMID 34792689)
- S100B protein promotes the reaction [[Thioacetamide results in increased positive regulation of protein localization to nucleus] which results in decreased cytoplasmic sequestering of NF-kappaB], in Cerebral Cortex, Astrocytes (PMID 34792689)
- S100B protein promotes the reaction [VEGFA protein promotes the reaction [[Thioacetamide results in increased positive regulation of protein localization to nucleus] which results in decreased cytoplasmic sequestering of NF-kappaB]], in Astrocytes (PMID 34792689)
- [Thioacetamide results in increased positive regulation of protein localization to nucleus] which results in decreased cytoplasmic sequestering of NF-kappaB, in Astrocytes (PMID 34792689)
